N-acetylneuraminate degradation in Borrelia garinii subsp. bavariensis (strain ATCC BAA-2496 / DSM 23469 / PBi) (Borreliella bavariensis)

Class: Amino-sugar metabolism

Sub-pathway: D-fructose 6-phosphate from N-acetylneuraminate
Step 3 of 5: N-acetylmannosamine-6-phosphate 2-epimerase, gene nanE (BG0667), UniProt Q660M6, EC 5.1.3.9
  an N-acyl-D-mannosamine 6-phosphate => an N-acyl-D-glucosamine 6-phosphate [RHEA:23932]
  aldehydo-N-acetyl-D-mannosamine 6-phosphate => N-acetyl-D-glucosamine 6-phosphate [RHEA:25257]
  Evidence for the pathway: by sequence model
Step 5 of 5: Glucosamine-6-phosphate deaminase, gene nagB (BG0150), UniProt Q662L3, EC 3.5.99.6
  alpha-D-glucosamine 6-phosphate + H2O = beta-D-fructose 6-phosphate + NH4(+) [RHEA:12172]
  Regulation: Allosterically activated by N-acetylglucosamine 6-phosphate (GlcNAc6P).
  Evidence for the pathway: by sequence model
